Pathway figure: Klotho as Potential Autophagy Regulator and Therapeutic Target
Paper: Klotho as Potential Autophagy Regulator and Therapeutic Target. Hongjing Zhou, et al. Front Pharmacol. 2021;12:755366. PMC8560683, F1
Text mining of the figure suggests these Homo sapiens genes: BCL2, IGF1, MTOR, COPD
Text mining of the figure suggests these Mus musculus genes: Bcl2, Igf1, Mtor

Caption: Klotho as potential autophagy regulator and therapeutic target. The expression of Klotho can be upregulated by many exogenous and endogenous factors, some drugs, lifestyle changes and gene technology. Klotho plays a dual role in regulating autophagy (induction or inhibition) through its influence on the IGF-1/PI3K/AKT/mTOR signaling pathway, Beclin 1 expression and activity, and aldosterone level. Klotho exhibits protective effects in many diseases, making it a potential therapeutic target.
